Caption: Proposed mechanism of SHK inhibiting cell growth and inducing cell apoptosis in non–small cell lung cancer by regulating p53/miR-628-3p pathway.
Paper: Up-Regulation of p53/miR-628-3p Pathway, a Novel Mechanism of Shikonin on Inhibiting Proliferation and Inducing Apoptosis of A549 and PC-9 Non–Small Cell Lung Cancer Cell Lines. Jieli Pan, et al. Front Pharmacol. 2021;12:766165. PMC8635033, F8
Pathway figure: Up-Regulation of p53/miR-628-3p Pathway, a Novel Mechanism of Shikonin on Inhibiting Proliferation and Inducing Apoptosis of A549 and PC-9 Non–Small Cell Lung Cancer Cell Lines
